IQCE (IQ motif containing E)
Signalling relations curated in SPIKE. Organism: Homo sapiens.

- Upstream: CREB1 activates (+) IQCE by transcription regulation. CREB1 TF target genes [Sherman 2010, PMID 20864035]